MNXR116092: NONENAL-RXN.c

Reaction: (E)-non-2-enal = 3-nonenal
Mass and charge balanced.
Compounds:
- (E)-non-2-enal (MNXM1108482; chebi:142592), C9H16O, charge 0, SMILES CCCCCC/C=C/C=O
- 3-nonenal (MNXM114493; chebi:195709), C9H16O, charge 0, SMILES CCCCC/C=C/CC=O

The same reaction in each source database:
- MetaCyc NONENAL-RXN: (3E)-3-nonenal = (E)-2-nonen-1-al
- ModelSEED rxn20290 (NONENAL-RXN.c): c-3-nonenal = (E)-2-nonen-1-al
